Ortholog: UDP-galactopyranose mutase
KEGG ortholog K01854
Symbol: glf
EC: 5.4.99.9

Reactions catalysed
* UDP-alpha-D-galactose <=> UDP-alpha-D-galactofuranose (R00505)
* UDP-L-arabinose <=> UDP-L-arabinofuranose (R09009)

Pathways
* Galactose metabolism (map00052)
* Amino sugar and nucleotide sugar metabolism (map00520)
* Metabolic pathways (map01100)
* Biosynthesis of nucleotide sugars (map01250)

Modules
* UDP-Galf biosynthesis, UDP-Glc => UDP-Galf (M01004)

Functional classification
* Enzymes > 5. Isomerases > 5.4  Intramolecular transferases > 5.4.99  Transferring other groups > 5.4.99.9  UDP-galactopyranose mutase

Genes in model organisms
* Escherichia coli K-12 MG1655: glf
* Mycobacterium tuberculosis H37Rv: glf

Cross-references
* COG: COG0562
* GO: 0008767

References
* Weston A et al. Biosynthetic origin of mycobacterial cell wall galactofuranosyl residues. Tuber Lung Dis 78:123-31 (1997) PMID:9692181
* Gruber TD et al. Ligand binding and substrate discrimination by UDP-galactopyranose mutase. J Mol Biol 391:327-40 (2009) doi:10.1016/j.jmb.2009.05.081
